# C1b-C1y:O2b+*+*-*+C1y+C1y:C2b-C2x; C2b-C1y:*-C1y:C1b+C2c-C1x+C1c; C2b-C1y:*-C1y:C1b+C2c-C1x+C1z; C2b-C2x:*-*:C1b+C2c-C1y+C2y; C2c-C1c:*-*:C1a+C1a+C2b-C1a+C1a+C1y; C2c-C1z:*-O1a:C1a+C1b+C2b-C1a+C1x+C1y; C2c-C2y:*-*:C1a+C1b+C2b-C1a+C1x+C2x
KEGG reaction class RC02788 (atom-type changes at the reaction centre, the different atoms and the matched atoms)

Substrate-product pairs:
  trans,trans-Farnesyl diphosphate / (+)-T-Muurolol

Reactions:
  trans,trans-Farnesyl diphosphate + H2O <=> (+)-T-Muurolol + Diphosphate (R09898)
